MNXR205773: reaction in the MetaNetX namespace

Reaction: Protein L-Citrulline + H2O = L-citrulline
Not balanced or not checked.

The same reaction in each source database:
- VMH HMR_9735: Water + Protein L-Citrulline => L-citrulline
